# Oxocamphor
KEGG compound C18352
Also called: 10-Oxocamphor; beta-Oxocamphor

Properties:
Formula: C10H14O2
Exact mass: 166.0994
Mol weight: 166.22

Classification:
Animal drugs in Japan > 92  Agents affecting circulatory organs, respiratory organs and urinary organs > 921  Cardiotonics > 9213  Camphor, derivatives and preparations

Cross-references:
CAS: 6004-71-3
PubChem: 124489026
ChEBI: 81698
